Pathway figure: The proposed heme biosynthesis machinery of Mtb
Paper: Environmental Heme-Based Sensor Proteins: Implications for Understanding Bacterial Pathogenesis. Aisha Farhana, et al. Antioxid Redox Signal. 2012 Nov 1;17(9):1232-1245. PMC3430476, F3
Candidate Homo sapiens genes, from OCR of the figure and alias matching: HMOX2, F8

Caption: The proposed heme biosynthesis machinery of Mtb. Sequence homology-based searches and domain mapping suggest that Mtb harbors the complete heme biosynthesis machinery. The heme biosynthesis pathway in bacteria (e.g., E. coli) usually starts with glutamate and is processed through the intermediate 5-amino-levulinate, and through uroporphyrinogen-III, a major branch point that leads to biosynthesis of different tetrapyrrole compounds such as vitamin B12. Decarboxylation directs uroporphyrinogen-III towards the synthesis of heme through other intermediates such as coproporphyrinogen III and protoporphyrinogen IX. Mtb harbors a gene with significant homology to HemN (Rv2388), which codes for an oxygen-independent coproporphyrinogen III oxidase, and can convert coproporphyrinogen III to protoporphyrinogen IX during the transition from the aerobic to anaerobic phase. Protoporphyrinogen IX contains an iron–sulfur cluster and is able to break S-adenosyl-L-methionine (SAM) into L-methionine and a 5'-deoxyadenosineyl radical. The radical attacks coproporphyrinogen III and brings about the conversion to protoporphyrinogen IX. Protoporphyrinogen IX is then oxidized to protoporphyrin IX by a protoporphyrinogen oxidase, HemY (Rv2677). HemQ (Rv2676c) possesses minimal peroxidase activity, but as a catalase it has a turnover of over 104 min−1 and is likely to be required to eliminate hydrogen peroxide that is generated by each turnover of HemY (). Finally, ferrochelatase (HemZ) catalyzes the protoporphyrin IX chelation of ferrous iron to form protoheme. However, the physiological relevance of both heme synthesizing and heme acquiring mechanisms in Mtb is not yet understood. Since the final step of heme biosynthesis requires iron to be inserted into the protoporphyrin IX (PPIX) ring, it may be possible that Mtb synthesizes heme only during establishment of infection. (To see this illustration in color the reader is referred to the web version of this article at www.liebertpub.com/ars).
